# CYP51A1
Organism: Homo sapiens

Complexes listed under this subunit:
1. CYP51A1 x2 [PDB; PDB:4uhi, PDB:4uhl, PDB:6q2t, PDB:6uez, PDB:8sbi, PDB:3ld6, PDB:8ss0, PDB:3jus]